Organism: Homo sapiens
Source: CORUM
Purification: anti tag coimmunoprecipitation
Reference: PMID 12609982

Subunits (3):
- SKP2 (S-phase kinase associated protein 2): S-phase kinase-associated protein 2
- SKP1 (S-phase kinase associated protein 1): S-phase kinase-associated protein 1
- CUL1 (cullin 1): Cullin-1

Complex: Ubiquitin E3 ligase (SKP1A, SKP2, CUL1)
Ubiquitin E3 ligases covalently attach ubiquitin to a lysine residue on a target protein. Polyubiquitination marks proteins for degradation by the proteasome.
Synonyms: SKP1-SKP2-CUL1 complex
Functions: protein binding; ubiquitin-dependent protein catabolic process; protein ubiquitination
